Olfr120 (MGI:MGI:2177503)
GO-CAM causal activity model. Organism: Mus musculus.

Annotated activities:
- Or10al4 acts causally upstream of or within G protein-coupled receptor signaling pathway [PMID 14611657]
- Or10al4 acts causally upstream of or within sensory perception of smell [PMID 14611657]
- Or10al4 has olfactory receptor activity [PMID 14611657]
Other statements:
- Or10al4 (located in membrane) [PMID 14611657]